beta-ketoacyl-[acyl carrier protein] synthase I (EC 2.3.1.41): catalytic mechanism

Beta-ketoacyl-acyl carrier protein synthase (KAS) I catalyses the Claisen condensation between acyl-ACP and malonyl-ACP to produce free acyl carrier protein (ACP), 3-oxoacyl ACP, and carbon dioxide. KAS I fuctions, together with KAS II and KAS III, to synthesise C16 and C18 fatty acids in plant plastids: KAS III is specific for the first step of the elongation and uses a CoA-activated primer substrate, while KAS I extends C4 to C16 in six rounds of elongation using an ACP substrate. KAS II then carries out an additional step to yield C18. In Escherichia coli, KAS I is essential for the construction of the unsaturated fatty acids characterising Escherichia coli membrane lipids.
Reference protein: 3-oxoacyl-[acyl-carrier-protein] synthase 1, fabB (P0A953) of Escherichia coli (strain K12)
Reaction: O-(S-acylpantetheine-4'-phosphoryl)serine(1-) residue (CHEBI:76179) + O-(S-malonylpantetheine-4'-phosphoryl)serine(2-) residue (CHEBI:78449) + hydron (CHEBI:15378) => carbon dioxide (CHEBI:16526) + O-(S-3-oxoacylpantetheine-4'-phosphoryl)-L-serine(1-) residue (CHEBI:78776) + O-(pantetheine-4'-phosphoryl)serine(1-) residue (CHEBI:64479)

Catalytic residues:
- Lys328 (Lys328 in PDB 1dd8 chain A, CATH 3.40.47.10): activator, hydrogen bond donor
- His333 (His333 in PDB 1dd8 chain A, CATH 3.40.47.10): electrostatic stabiliser, hydrogen bond donor, increase basicity
- Phe390 (Phe390 in PDB 1dd8 chain A, CATH 3.40.47.10), main-C: activator, hydrogen bond acceptor
- Phe392 (Phe392 in PDB 1dd8 chain A, CATH 3.40.47.10), main-N: electrostatic stabiliser, hydrogen bond donor
- Cys163 (Cys163 in PDB 1dd8 chain A, CATH 3.40.47.10): activator, covalently attached, electrostatic stabiliser, hydrogen bond donor, nucleofuge, nucleophile
- His298 (His298 in PDB 1dd8 chain A, CATH 3.40.47.10): electrostatic stabiliser, hydrogen bond acceptor, hydrogen bond donor, proton acceptor, proton donor

Mechanism proposal 1 (rating 3 of 3): The catalysed reaction occurs in three steps. First, Cys 163 acts as a nucleophile to attack the carbonyl group of acyl ACP in a transesterification reaction that releases ACP and forms a Cys 163-linked thioester. The tetrahedral intermediate in this reaction is stabilised by an oxyanion hole composed of the backbone NH groups of Cys 163 and Phe 392. The nucleophilic nature of Cys 163 is enhanced by the positive end of an alpha-helix dipole. In the second step, His 298 deprotonates the carboxyl group of malonyl ACP to initiate the decarboxylation of this substrate with formation of an enolate intermediate. Accumulation of negative charge on the thioester carbonyl of malonyl CoA during formation of the enolate is stabilised by a hydrogen bond from His 333. The pKa of His 298 is modified by Lys 328 (acting indirectly via a hydroxide ion) and by a C-H...O hydrogen bond from the backbone oxygen of Phe 390. In the final step, the enolate produced from malonyl ACP attacks the Cys 163-linked thioester in a Claisen condensation reaction. This forms the product 3-oxoacyl-ACP and regenerates free Cys 163. The tetrahedral intermediate formed during the attack is stabilised by the oxyanion hole of Cys 163 and Phe 392.
Step 1. The side chain thiolate of Cys163 acts as a nucleophile towards the carbonyl group of acyl ACP in a transesterification reaction that forms a Cys163-linked tetrahedral anion intermediate. The positive end of an alpha helix dipole enhances the nucleophilic character of Cys163 by stabilising the anionic thiolate form [PMID:11286890].
Step 2. The tetrahedral intermediate collapses, releasing a terminal thiol anion form of ACP.
Step 3. His292 deprotonates the carboxyl group of malonyl ACP.
Step 4. The deprotonated malonyl ACP undergoes decarboxylation.
Step 5. The ACP bound acetyl carbanion attacks the thioester carbon of the bound fatty acid, and a second tetrahedral intermediate is formed. Accumulation of negative charge on the thioester carbonyl of malonyl CoA during formation of the enolate is stabilised by a hydrogen bond from His 333. The pKa of His298 is modified by Lys328 (acting indirectly via a hydroxide ion) and by a C-H---O hydrogen bond from the backbone oxygen of Phe390 [PMID:11502177].
Step 6. The tetrahedral intermediate collapses, eliminating the Cys163 thiolate and generating an extended carbon chain, with an acyl-carrier protein component still attached.
Step 7. The anionic form of ACP removes a proton from His298A, regenerating the active site for further catalysis.
Chemical components: bimolecular nucleophilic addition, enzyme-substrate complex formation, inferred reaction step, overall product formed, native state of enzyme regenerated, enzyme-substrate complex cleavage, unimolecular elimination by the conjugate base, intermediate collapse, claisen condensation, decarboxylation, overall reactant used, intermediate formation, proton transfer
References: β-Ketoacyl-[Acyl Carrier Protein] Synthase I ofEscherichia coli: Aspects of the Condensation Mechanism Revealed by Analyses of Mutations in the Active Site Pocket† (PMID:11502177); Malate synthase: proof of a stepwise Claisen condensation using the double-isotope fractionation test (PMID:2847778); Structures of β-Ketoacyl-Acyl Carrier Protein Synthase I Complexed with Fatty Acids Elucidate its Catalytic Machinery (PMID:11286890)
